Ligand: Agrp
Organism: Mus musculus
Protein name: Agouti-related protein

Receptors in cell-cell communication lists:
Mc3r (Melanocortin receptor 3): listed by Baccin 2020, Cain 2020, CellTalkDB, ConnectomeDB2025, LIANA mouse consensus, NicheNet v1, OmniPath ligrecextra, Skelly 2018; inferred from the human pair; inhibition; secreted ligand; curators' verdict: not expressed; PMID 22249810, 11747427, 9311920, 9819197, 9893984, 10318826, 20371771
Mc4r (Melanocortin receptor 4): listed by Baccin 2020, Cain 2020, ConnectomeDB2025, LIANA mouse consensus, NicheNet v1, OmniPath ligrecextra, Skelly 2018, Yuzwa 2016; inferred from the human pair; inhibition; secreted ligand; curators' verdict: not expressed; PMID 10318826, 11747427, 12815165, 9299416, 9311920, 9893984, 20371771
Sdc3 (Syndecan-3): listed by Baccin 2020, Cain 2020, CellTalkDB, ConnectomeDB2025, LIANA mouse consensus, NicheNet v1, OmniPath ligrecextra, Skelly 2018; predicted; secreted ligand; curators' verdict: not expressed; PMID 11461706
Mc5r (Melanocortin receptor 5): listed by Baccin 2020, Cain 2020, CellTalkDB, ConnectomeDB2025, LIANA mouse consensus, NicheNet v1, Skelly 2018; inferred from the human pair; secreted ligand; curators' verdict: not expressed; PMID 9892020
Mc1r (Melanocyte-stimulating hormone receptor): listed by ConnectomeDB2025, LIANA mouse consensus; PMID 9450927
Sdc1 (Syndecan-1): listed by ConnectomeDB2025, LIANA mouse consensus; PMID 11461706
Atrn (Attractin): listed by OmniPath ligrecextra
G3UWB6: listed by OmniPath ligrecextra; inhibition; PMID 9892020, 20371771
Mc2r (Adrenocorticotropic hormone receptor): listed by OmniPath ligrecextra; inhibition; PMID 20371771
Pomc (Pro-opiomelanocortin): listed by OmniPath ligrecextra; inhibition